An enzyme class
Reactions measured:
- O2 + Oxalate <-> 2 CO2 + H2O2

EC 1.2.3.4, oxalate oxidase (SABIO-RK enzyme)
Other names: oxalate:oxygen oxidoreductase; aero-oxalo dehydrogenase; oxalic acid oxidase
Class: Oxidoreductases > Acting on the aldehyde or oxo group of donors > With oxygen as acceptor